MNXR109158: 3alpha,21-dihydroxy-5beta-pregnane-11,20-dione:NADP+ oxidoreductase (B-specific)

Reaction: H(+) + 21-Hydroxy-5beta-pregnane-3,11,20-trione + NADPH = 3alpha,21-Dihydroxy-5beta-pregnane-11,20-dione + NADP(+)
Mass and charge balanced.
Compounds:
- H(+) (MNXM1; mnx:PROTON), H, charge 1, SMILES [H+]
- 21-Hydroxy-5beta-pregnane-3,11,20-trione (MNXM3825; chebi:1298), C21H30O4, charge 0, SMILES C[C@]12CCC(=O)CC1CC[C@@H]1[C@@H]2C(=O)C[C@]2(C)C(C(=O)CO)CC[C@@H]12
- NADPH (MNXM738702; chebi:57783), C21H26N7O17P3, charge -4, SMILES NC(=O)C1=CN([C@@H]2O[C@H](COP(=O)([O-])OP(=O)([O-])OC[C@H]3O[C@@H](N4C=NC5=C4N=CN=C5N)[C@H](OP(=O)([O-])[O-])[C@@H]3O)[C@@H](O)[C@H]2O)C=CC1
- 3alpha,21-Dihydroxy-5beta-pregnane-11,20-dione (MNXM2612; keggC:C05478), C21H32O4, charge 0, SMILES C[C@]12CC[C@@H](O)C[C@H]1CC[C@H]1[C@@H]3CC[C@H](C(=O)CO)[C@@]3(C)CC(=O)[C@@H]12
- NADP(+) (MNXM5; chebi:58349), C21H25N7O17P3, charge -3, SMILES NC(=O)C1=CC=C[N+]([C@@H]2O[C@H](COP(=O)([O-])OP(=O)([O-])OC[C@H]3O[C@@H](N4C=NC5=C4N=CN=C5N)[C@H](OP(=O)([O-])[O-])[C@@H]3O)[C@@H](O)[C@H]2O)=C1
EC numbers: 1.1.1.50 (3alpha-hydroxysteroid 3-dehydrogenase (Si-specific))

The same reaction in each source database:
- KEGG R04843 (3alpha,21-dihydroxy-5beta-pregnane-11,20-dione:NADP+ oxidoreductase (B-specific)): 3alpha,21-Dihydroxy-5beta-pregnane-11,20-dione + NADP+ <=> 21-Hydroxy-5beta-pregnane-3,11,20-trione + NADPH + H+
- ModelSEED rxn03312 (3alpha,21-Dihydroxy-5beta-pregnane-11,20-dione:NADP+ oxidoreductase (B-specific); (B-specific); 3alpha,21-Dihydroxy-5beta-pregnane-11,20-dione:NADP+ oxidoreductase; R04843): NADP + 5beta-Pregnane-3alpha,21-diol-11,20-dione = NADPH + H+ + 21-Hydroxy-5beta-pregnane-3,11,20-trione
